Pigq, phosphatidylinositol glycan anchor biosynthesis, class Q (Rattus norvegicus)

Lipid-related gene in the LIPID MAPS Proteome Database (LMP013007). Gene ID 287159. UniProt Q642B8.

Alternate names: phosphatidylinositol N-acetylglucosaminyltransferase subunit Q; phosphatidylinositol glycan, class Q;
Map Location: 10q12
KEGG pathways: Glycosylphosphatidylinositol(GPI)-anchor biosynthesis; Metabolic pathways
Reactome pathways: Metabolism of proteins; Post-translational modification: synthesis of GPI-anchored proteins; Post-translational protein modification; Synthesis of glycosylphosphatidylinositol (GPI)
GO function: phosphatidylinositol N-acetylglucosaminyltransferase activity (IEA)
GO process: GPI anchor biosynthetic process (IEA)
GO component: glycosylphosphatidylinositol-N-acetylglucosaminyltransferase (GPI-GnT) complex (IEA); integral component of membrane (IEA)
Domains: N-acetylglucosaminyl transferase component